MNXR107881: NADPH:cyanocob(III)alamin oxidoreductase (cyanide-eliminating)

Reaction: Cbl (MNXM1104756) + cyanide (MNXM1107738) + NADP(+) (MNXM5) = NADPH (MNXM738702) + Dicopac (MNXM741521)
Mass and charge balanced.
Compounds:
- Cbl (MNXM1104756; seedM:cpd00635), C62H87CoN13O14P, charge -2, SMILES CC1=C(C)C=C2C(=C1)N1C=[N+]2[C@H]2O[C@H](CO)[C@@H](OP(=O)([O-])O[C@H](C)CNC(=O)CC[C@@]3(C)C4=C(C)C5=[N+]6C(=CC7=C(CCC(N)=O)[C@](C)(CC(N)=O)C8=C(C)C9=[N+]%10[C@@](C)([C@@H]([C@@H]3CC(N)=O)N4[Co-4]16%10N78)[C@@](C)(CC(N)=O)[C@@H]9CCC(N)=O)C(C)(C)[C@@H]5CCC(N)=O)[C@H]2O
- cyanide (MNXM1107738; chebi:17514), CN, charge -1, SMILES [C-]#N
- NADP(+) (MNXM5; chebi:58349), C21H25N7O17P3, charge -3, SMILES NC(=O)C1=CC=C[N+]([C@@H]2O[C@H](COP(=O)([O-])OP(=O)([O-])OC[C@H]3O[C@@H](N4C=NC5=C4N=CN=C5N)[C@H](OP(=O)([O-])[O-])[C@@H]3O)[C@@H](O)[C@H]2O)=C1
- NADPH (MNXM738702; chebi:57783), C21H26N7O17P3, charge -4, SMILES NC(=O)C1=CN([C@@H]2O[C@H](COP(=O)([O-])OP(=O)([O-])OC[C@H]3O[C@@H](N4C=NC5=C4N=CN=C5N)[C@H](OP(=O)([O-])[O-])[C@@H]3O)[C@@H](O)[C@H]2O)C=CC1
- Dicopac (MNXM741521; seedM:cpd01826), C63H86CoN14O14P, charge -2, SMILES CC1=C(C)C=C2C(=C1)N1C=[N+]2[Co-3]234(C#N)N5C6=CC7=C(CCC(N)=O)[C@](C)(CC(N)=O)C(=C(C)C8=[N+]2[C@@](C)([C@H]2[C@H](CC(N)=O)[C@@](C)(CCC(=O)NC[C@@H](C)OP(=O)([O-])O[C@H]9[C@@H](O)[C@@H]1O[C@@H]9CO)C(=C(C)C5=C(CCC(N)=O)C6(C)C)N23)[C@@](C)(CC(N)=O)[C@@H]8CCC(N)=O)N74
EC numbers: 1.16.1.6 (cyanocobalamin reductase)

The same reaction in each source database:
- KEGG R02999 (NADPH:cyanocob(III)alamin oxidoreductase (cyanide-eliminating)): Cyanide ion + Cob(I)alamin + NADP+ <=> Cyanocobalamin + NADPH
